Caption: Schematic diagram of glucose metabolism disorders caused by SELENOF KO in young mice and the related mechanism. SELENOF KO could reduce insulin secretion in the pancreas of young mice resulting in impaired glucose metabolism pathways including decreased glucose catabolism and glycogen accumulation as well as increased gluconeogenesis in the liver. SELENOF KO could also reduce insulin sensitivity by inhibiting the AKT signaling pathway and upregulating SELENOS expression in the liver. The redox homeostasis disruption induced by SELENOF KO in the liver and pancreas contributed to glucose metabolism disorders in young mice directly or indirectly.
Paper: Selenoprotein F Knockout Caused Glucose Metabolism Disorder in Young Mice by Disrupting Redox Homeostasis. Min Li, et al. Antioxidants (Basel). 2022 Nov;11(11):2105. PMC9686732, F9
Pathway figure: Selenoprotein F Knockout Caused Glucose Metabolism Disorder in Young Mice by Disrupting Redox Homeostasis
